Pathway: L-arginine biosynthesis
Organism: Prochlorococcus marinus (strain MIT 9312)

Class: Amino-acid biosynthesis

Sub-pathway: L-arginine from L-ornithine and carbamoyl phosphate
Step 1 of 3: Ornithine carbamoyltransferase, gene argF (PMT9312_1357), UniProt Q319M8, EC 2.1.3.3
  carbamoyl phosphate + L-ornithine = L-citrulline + phosphate + H(+) [RHEA:19513]
  Location: Cytoplasm
  Evidence for the pathway: by sequence model
Step 2 of 3: Argininosuccinate synthase, gene argG (PMT9312_1800), UniProt Q317T4, EC 6.3.4.5
  L-citrulline + L-aspartate + ATP = 2-(N(omega)-L-arginino)succinate + AMP + diphosphate + H(+) [RHEA:10932]
  Location: Cytoplasm
  Evidence for the pathway: by sequence model
Step 3 of 3: Argininosuccinate lyase, gene argH (PMT9312_0012), UniProt Q31DH2, EC 4.3.2.1
  2-(N(omega)-L-arginino)succinate = fumarate + L-arginine [RHEA:24020]
  Location: Cytoplasm
  Evidence for the pathway: by sequence model

Sub-pathway: N(2)-acetyl-L-ornithine from L-glutamate
Step 2 of 4: Acetylglutamate kinase, gene argB (PMT9312_0500), UniProt Q31C34, EC 2.7.2.8
  N-acetyl-L-glutamate + ATP = N-acetyl-L-glutamyl 5-phosphate + ADP [RHEA:14629]
  Location: Cytoplasm
  Evidence for the pathway: by sequence model
Step 3 of 4: N-acetyl-gamma-glutamyl-phosphate reductase, gene argC (PMT9312_0908), UniProt Q31AX7, EC 1.2.1.38
  N-acetyl-L-glutamate 5-semialdehyde + phosphate + NADP(+) = N-acetyl-L-glutamyl 5-phosphate + NADPH + H(+) [RHEA:21588]
  Location: Cytoplasm
  Evidence for the pathway: by sequence model
